Target: ST3GAL2
Organism: Homo sapiens
Identifier: Q16842
Protein name: CMP-N-acetylneuraminate-beta-galactosamide-alpha-2,3-sialyltransferase 2

Regulation collected from pathway and interaction resources:
1. AR (Androgen receptor) regulates transcription of ST3GAL2 [HTRIdb; PMID 20610535]
2. Binding partners, no direction known: ENO2 [HPRD, SPIKE; PMID 16169070]

Intercellular roles and location: ecm, intracellular, secreted, transmembrane, transmembrane predicted